Organism: Homo sapiens
Source: PhosphoSitePlus regulatory sites

Modified sites with a known effect (1):
- S486 phosphorylation: YLTGWDEsQANHFAV | domain NAD_binding_6 | function: enzymatic activity, inhibited | PMID 28916473

Protein: CYBB (cytochrome b-245 beta chain)
Protein type: EC 1.-.-.-; Membrane protein, integral; Membrane protein, multi-pass; Mitochondrial; Oxidoreductase
UniProt: P04839
